Wnt signaling gene expression profiling in healthy versus asthmatic bronchial fibroblasts generated by PathViso pathway analysis and drawing software
Wnt Signaling Is Deranged in Asthmatic Bronchial Epithelium and Fibroblasts. Mahmood Yaseen Hachim, et al. Front Cell Dev Biol. 2021;9:641404. PMC8006921, FIGURE 7

Wnt signaling gene expression profiling in healthy versus asthmatic bronchial fibroblasts generated by PathViso pathway analysis and drawing software. The coloring scheme depends on the log fold change of asthmatic fibroblast expression versus healthy controls fibroblasts where red indicates that the gene is upregulated in asthma and blue means it is downregulated in asthma compared to healthy.

Possible Homo sapiens genes, matched automatically to the figure's text: INS, POR, RHOA, PSCA, NFATC2, FOS, PLAU
